strip2 (ZFIN:ZDB-GENE-120328-1)
Organism: Danio rerio
Type: Gene Ontology causal activity model

Annotated activities:
- strip2 acts causally upstream of or within regulation of cardiac muscle contraction [mutant phenotype: PMID 27122098]